Receptor: IL12B
Organism: Homo sapiens
Protein name: Interleukin-12 subunit beta

Ligands in cell-cell communication lists:
IL23A (Interleukin-23 subunit alpha): listed by Qiao 2014